Allantoin
Gallus gallus, Comparative Toxicogenomics Database, MeSH D000481

Effects on cell and tissue processes:
- [Thiram affects urea metabolic process] which results in decreased abundance of Allantoin, in Heart (PMID 36288636)
